A compound

## Properties
  Formula: C4H8Cl2S
  Exact mass: 157.9724
  Mol weight: 159.08

## Pathways
  Chemical carcinogenesis - DNA adducts (map05204)

## Networks
  DNA adduct formation (cancer) (nt06250)

This compound is Sulfur mustard.
KEGG compound C19164
Also called: Mustard gas; Iprit

## Cross-references
  CAS: 505-60-2
  PubChem: 124489836
